Polypeptide chain elongation in Laccaria bicolor (strain S238N-H82 / ATCC MYA-4686) (Bicoloured deceiver) (Laccaria laccata var. bicolor)

Class: Protein biosynthesis

Member: Elongation factor G, mitochondrial, gene MEF1, UniProt B0DSK4
  Location: Mitochondrion
  Function: Mitochondrial GTPase that catalyzes the GTP-dependent ribosomal translocation step during translation elongation. During this step, the ribosome changes from the pre-translocational (PRE) to the post-translocational (POST) state as the newly formed A-site-bound peptidyl-tRNA and P-site-bound deacylated tRNA move to the P and E sites, respectively. Catalyzes the coordinated movement of the two tRNA molecules, the mRNA and conformational changes in the ribosome.
  Evidence for the pathway: by sequence model
Member: Elongation factor Ts, mitochondrial, gene TSF1, UniProt B0CRK4
  Location: Mitochondrion matrix
  Function: Associates with the EF-Tu.GDP complex and induces the exchange of GDP to GTP. It remains bound to the aminoacyl-tRNA.EF-Tu.GTP complex up to the GTP hydrolysis stage on the ribosome. Participates in mitochondrial translation.
  Evidence for the pathway: by similarity
